EC 1.1.3.44: 6'''-hydroxyneomycin C oxidase (BRENDA)
Reaction: 6'''-deamino-6'''-hydroxyneomycin C + O2 = 6'''-deamino-6'''-oxoneomycin C + H2O2
Class: Oxidoreductases > Acting on the CH-OH group of donors > With oxygen as acceptor
Synonyms: LivQ, Neo-11, neoG, neoQ
BRENDA pathways: kanamycin biosynthesis
KEGG pathways: Biosynthesis of secondary metabolites
MetaCyc pathways: neomycin biosynthesis

Protein:
- livQ (Q2MF66); Streptomyces lividus [Clausnitzer 2011]
- neoG (Q53U15); Streptomyces fradiae, Streptomyces fradiae NCIMB 8233 [Huang 2007, Clausnitzer 2011]

Substrates and products:
- enzyme also catalyzes reaction of EC 1.1.3.43, paromamine 6'-oxidase; Streptomyces fradiae, Streptomyces fradiae NCIMB 8233 [Huang 2007]
- enzyme does not catalyze the reaction of EC 1.1.3.43, paromamine 6'-oxidase; Streptomyces lividus [Clausnitzer 2011]
- 2'''-N-acetyl-6'''-hydroxyneomycin C + O2 -> 2'''-N-acetyl-6'''-oxoneomycin C + H2O2 (about 15% of the rate with 6'''-deamino-6'''-hydroxyneomycin C); Streptomyces fradiae, Streptomyces fradiae NCIMB 8233 [Clausnitzer 2011]
- 2'''-N-acetyl-6'''-hydroxyneomycin C + O2 -> 2'''-N-acetyl-6'''-oxoneomycin C + H2O2 (less than 10% of the rate with 6'''-deamino-6'''-hydroxyneomycin C); Streptomyces lividus [Clausnitzer 2011]
- 6'''-deamino-6'''-hydroxyneomycin C + O2 -> 6'''-deamino-6'''-oxoneomycin C + H2O2; Streptomyces fradiae, Streptomyces lividus, Streptomyces fradiae NCIMB 8233 [Clausnitzer 2011]
- 6'''-deamino-6'''-hydroxyneomycin C + O2 -> 6'''-deamino-6'''-oxoneomycin C + H2O2 (oxygen-dependent mechanism for the regeneration of the FAD cofactor); Streptomyces fradiae, Streptomyces fradiae NCIMB 8233 [Huang 2007]

Cofactors:
- FAD; Streptomyces fradiae [Huang 2007]

Specific activity:
- 3.5 µmol/min/mg (pH 7.5, temperature not specified in the publication); Streptomyces lividus [Clausnitzer 2011]
- 6.4 µmol/min/mg (pH 7.5, temperature not specified in the publication); Streptomyces fradiae [Clausnitzer 2011]

Function:
- physiological function (joint activity of enzyme and 6'-oxoglucosaminyl:L-glutamate aminotransferase Neo-18 is responsible for the conversion of paromamine to neaminein the biosynthetic pathway of neomycin through a mechanism of FAD-dependent dehydrogenation followed by a pyridoxal-5'-phosphate-mediated transamination); Streptomyces fradiae [Huang 2007]

Subunits:
- x * 60034, LC-ESI-MS; Streptomyces fradiae [Huang 2007]

Molecular weight:
- 60034 Da (x * 60034, LC-ESI-MS); Streptomyces fradiae [Huang 2007]

pH optimum:
- 8 (assay at); Streptomyces fradiae [Huang 2007]

Temperature optimum:
- 30 °C (assay at); Streptomyces fradiae [Huang 2007]

Cloning:
- expression in Escherichia coli; Streptomyces fradiae, Streptomyces lividus [Huang 2007, Clausnitzer 2011]

Application:
- analysis (development of a coupled enzyme assays including 3-(4,5-dimethylthiazolyl-2)-2,5-diphenyltetrazoliumbromide and phenazine methosulfate, resulting in the production of 3-(4,5-dimethylthiazolyl-2)-2,5-diphenyltetrazoliumbromide formazan which can be monitored at 570 nm); Streptomyces lividus [Clausnitzer 2011]

Names used:
- LivQ; Streptomyces lividus [Clausnitzer 2011]
- Neo-11; Streptomyces fradiae [Huang 2007]
- neoQ; Streptomyces fradiae [Clausnitzer 2011]

References:
[Huang 2007] Huang, F.; Spiteller, D.; Koorbanally, N.A.; Li, Y.; Llewellyn, N.M.; Spencer, J.B. Elaboration of neosamine rings in the biosynthesis of neomycin and butirosin (2007), ChemBioChem, 8, 283-288.
[Clausnitzer 2011] Clausnitzer, D.; Piepersberg, W.; Wehmeier, U.F. The oxidoreductases LivQ and NeoQ are responsible for the different 6-modifications in the aminoglycosides lividomycin and neomycin (2011), J. Appl. Microbiol., 111, 642-651.